# formononetin,[reduced NADPH---hemoprotein reductase]:oxygen oxidoreductase (3'-hydroxylating)
KEGG reaction R03006

Equation
Formononetin + [Reduced NADPH---hemoprotein reductase] + Oxygen <=> Calycosin + [Oxidized NADPH---hemoprotein reductase] + H2O

Compounds
* H2O (C00001, H2O)
* Oxygen (C00007, O2)
* Formononetin (C00858, C16H12O4)
* Calycosin (C01562, C16H12O5)
* [Reduced NADPH---hemoprotein reductase] (C03024)
* [Oxidized NADPH---hemoprotein reductase] (C03161)

Substrate-product pairs
* Formononetin / Calycosin (RC00046)

Pathways
* Isoflavonoid biosynthesis (map00943)
* Biosynthesis of secondary metabolites (map01110)

Enzymes
* isoflavone 3'-hydroxylase (EC 1.14.14.88)

Orthologs
* isoflavone 3'-hydroxylase (CYP81E9, K22932)

Cross-references
* RHEA: 22963
